Organism: Escherichia coli K-12
EC: 5.3.1.13
Copies in the complex: 4

Reactions catalysed
D-Ribulose 5-phosphate => D-Arabinose 5-phosphate

Function
Involved in catalytic activity. Specific function unknown.

Enzyme or complex: D-arabinose 5-phosphate isomerase (Protein gutQ, gutQ, UniProt P17115)